Organism: Alternaria alternata As-27
Core enzymes: HR-PKS

Genes, in cluster order
- ALT2 (BBG74264.1; 1103 aa, +): bifunctional cytochrome P450/NADPH-P450 reductase ALT2
- ALT5 (BBG74265.1; 1576 aa, -): ABC transporter ALT5
- hypothetical protein (BBG74266.1; 244 aa, +): hypothetical protein Hypothetical_protein
- ALT1 (BBG74267.1; 2624 aa, +): polyketide synthase ALT1
- ALT6 (BBG74268.1; 354 aa, -): short-chain dehydrogenase/reductase ALT6
- ALT3 (BBG74269.1; 384 aa, +): Fe-containing alcohol dehydrogenase ALT3
- ALT4 (BBG74270.1; 808 aa, +): aminotransferase ALT4
- ALT7 (BBG74271.1; 432 aa, -): sphingosine N-acyltransferase ALT7
- ALT8 (BBG74272.1; 599 aa, +): cytochrome P450 monooxygenase ALT8
- ALT9 (BBG74273.1; 215 aa, -): tricarboxylate transporter ALT9
- ALT11a (BBG74274.1; 301 aa, +): 2OG-Fe(II)-dependent dioxygenase ALT11a
- ALT12a (BBG74275.1; 545 aa, +): nonribosomal peptide synthetase-like protein ALT12a
- transposase (BBG74276.1; 864 aa, +): transposase Transposase
- AaMET1 (BBG74277.1; 766 aa, +): metalloprotease AaMET1
- hypothetical protein (BBG74278.1; 251 aa, +): hypothetical protein Hypothetical_protein
- AaTRF1 (BBG74279.1; 701 aa, -): transcription factor AaTRF1
- AaAPF2 (BBG74280.1; 321 aa, +): homeodomain-containing protein AaAPF2
- ALT13 (BBG74281.1; 634 aa, +): transcription factor ALT13
- transposase (BBG74282.1; 864 aa, -): transposase Transposase
- ALT12b (BBG74283.1; 545 aa, -): nonribosomal peptide synthetase-like protein ALT12b
- ALT11b (BBG74284.1; 302 aa, -): 2OG-Fe(II)-dependent dioxygenase ALT11b
- ALT10 (BBG74285.1; 566 aa, +): CoA ligase ALT10

References: PMID 33968000, doi:10.3389/fmicb.2021.664276

The cluster makes AAL-toxin (FunBGCs FBGC00305).